One subsystem of iJB785, a genome-scale metabolic model of Synechococcus elongatus PCC 7942: 12 reactions and 9 genes.

1. NMN synthetase, EC 2.4.2.12
   H+ + Nicotinamide + 5-Phospho-alpha-D-ribose 1-diphosphate <-> NMN + Diphosphate  (cytosol)
   Genes: SYNPCC7942_RS01045

2. Nicotinamide-nucleotide adenylyltransferase, EC 2.7.7.18, 2.7.7.1
   ATP + H+ + NMN <-> NAD+ + Diphosphate  (cytosol)
   Genes: SYNPCC7942_RS01040 or SYNPCC7942_RS00540

3. Nicotinamide-nucleotide amidase, EC 3.5.1.42
   H2O + NMN -> Ammonium + Nicotinate D-ribonucleotide  (cytosol)
   Genes: SYNPCC7942_RS01425

4. Nicotinic acid mononucleotide pyrophosphorylase, EC 6.3.4.21
   ATP + H2O + Nicotinate + 5-Phospho-alpha-D-ribose 1-diphosphate <-> ADP + Nicotinate D-ribonucleotide + Phosphate + Diphosphate  (cytosol)
   Genes: SYNPCC7942_RS01045

5. Nicotinate-nucleotide adenylyltransferase, EC 2.7.7.18, 2.7.7.1
   ATP + H+ + Nicotinate D-ribonucleotide <-> Deamino-NAD+ + Diphosphate  (cytosol)
   Genes: SYNPCC7942_RS01040 or SYNPCC7942_RS00540

6. Nicotinate-mononucleotide adenylyltransferase, EC 6.3.5.1
   ATP + Deamino-NAD+ + L-Glutamine + H2O -> AMP + L-Glutamate + H+ + NAD+ + Diphosphate  (cytosol)
   Genes: SYNPCC7942_RS00535

7. L-aspartate oxidase, EC 1.4.3.16
   L-Aspartate + O2 -> Hydrogen peroxide + H+ + Iminoaspartate  (cytosol)
   Genes: SYNPCC7942_RS09540

8. Quinolinate synthase, EC 2.5.1.72
   Dihydroxyacetone phosphate + Iminoaspartate -> 2 H2O + Phosphate + Quinolinate  (cytosol)
   Genes: SYNPCC7942_RS07410

9. Nicotinate-nucleotide diphosphorylase (carboxylating), EC 2.4.2.19
   2 H+ + 5-Phospho-alpha-D-ribose 1-diphosphate + Quinolinate -> CO2 + Nicotinate D-ribonucleotide + Diphosphate  (cytosol)
   Genes: SYNPCC7942_RS04890

10. NAD kinase, EC 2.7.1.23
   ATP + NAD+ -> ADP + H+ + NADP+  (cytosol)
   Genes: ppnK or ppnK

11. NAD diphosphatase, EC 3.6.1.22, 3.6.1.9
   H2O + NAD+ -> AMP + 2 H+ + NMN  (cytosol)
   Genes: SYNPCC7942_RS01040

12. L-aspartate oxidase, EC 1.5.99
   L-Aspartate + Fumarate -> H+ + Iminoaspartate + Succinate  (cytosol)
   Genes: SYNPCC7942_RS09540

Genes: SYNPCC7942_RS01045, SYNPCC7942_RS00535, SYNPCC7942_RS01040, SYNPCC7942_RS00540, SYNPCC7942_RS01425, SYNPCC7942_RS09540, SYNPCC7942_RS04890, ppnK, SYNPCC7942_RS07410

Subsystem: Cofactor biosynthesis: Nicotinate and Nicotinamide metabolism